# PRMT5 methylosome complex, RIOK1 variant
Organism: Homo sapiens
Complex Portal accession: CPX-8148
Assembly: Heterododecamer

Type II arginine methyltransferase which dimethylates substrate proteins by catalyzing a 2-step transfer of 2 methyl groups from 2 S-adenosyl methionine (SAM) cofactor molecules to substrate arginine residues. RIOK1 recruits nucleolin (P19338) and ribosomal subunit RPS10 (P46783) to the complex for methylation thus regulating ribosome biogenesis.

Properties: PRMT5 and WDR77 form into a stable 4:4 hetero-octameric assembly with the PRMT5 molecules forming a tetramer at the center of the complex, and MEP50 molecules attached to the outer surface. The substrate adaptor protein, RIOK1, binds the TIM barrel domain of PRMT5, within a shallow groove created by two short anti-parallel, protruding beta-strands

Gene Ontology: positive regulation of rRNA processing (GO:2000234); cytoplasm (GO:0005737); methylosome (GO:0034709); protein methyltransferase activity (GO:0008276)

Components:
PRMT5 (Protein arginine N-methyltransferase 5, UniProt O14744), 4 copies
WDR77 (Methylosome protein WDR77, UniProt Q9BQA1), 4 copies
RIOK1 (Serine/threonine-protein kinase RIO1, UniProt Q9BRS2), 4 copies

EC: 2.1.1.320
Rhea reactions: RHEA:48108
PDB structures: 4X63, 5c9z, 6CKC, 6V0N, 7BOC
Evidence: physical interaction evidence used in manual assertion (ECO:0000353); intact:EBI-10104289
References: PMID 21081503, PMID 34358446